Possible Homo sapiens genes, matched automatically to the figure's text: BLM, CDH1, STAT3, SMAD3, SMAD2
Possible Mus musculus genes, matched automatically to the figure's text: Blm, Cdh1, Stat3, Smad3, Smad2

Caption: BBJ could inhibit lung fibrosis in vivo and in vitro. Followed by a series of processing, BBJ was utilized in assays in vitro and in vivo. BBJ was proven to inhibit EMT in A549. BBJ could also suppress differentiation of fibroblasts to myofibroblasts induced by TGF-β1 proved by the changes of related proteins. In addition, in lung fibrosis, the C57BL/6 mouse model built by BLM, BBJ could prevent and ameliorate lung fibrosis by suppressing the Smad2/3 pathway and Stat3.
Paper: Blueberry Juice Attenuates Pulmonary Fibrosis via Blocking the TGF-β1/Smad Signaling Pathway. Yali Li, et al. Front Pharmacol. 2022;13:825915. PMC8996108, F7
Pathway figure: Blueberry Juice Attenuates Pulmonary Fibrosis via Blocking the TGFB1/Smad Signaling Pathway
